EC 1.1.1.400: 2-methyl-1,2-propanediol dehydrogenase

Class: Oxidoreductases (EC 1.-.-.-) > Acting on the CH-OH group of donors (EC 1.1.-.-) > With NAD(+) or NADP(+) as acceptor (EC 1.1.1.-)
Reaction catalysed:
- 2-methylpropane-1,2-diol + NAD(+) = 2-hydroxy-2-methylpropanal + NADH + H(+)
Rhea reactions: 2-methylpropane-1,2-diol + NAD(+) = 2-hydroxy-2-methylpropanal + NADH + H(+) (RHEA:23552)
Comments:
- This bacterial enzyme is involved in the degradation pathways of the alkene 2-methylpropene and the fuel oxygenate methyl tert-butyl ether (MTBE), a widely occurring groundwater contaminant.
Cofactors recorded on its proteins: FAD (1)

Swiss-Prot proteins (1 in 1 organisms):
- Mycolicibacterium austroafricanum (Mycobacterium austroafricanum): mpdB (Q3YAT3)
